Organism: Klebsiella variicola (strain 342) (Klebsiella pneumoniae)

Member: UDP-N-acetyl-D-mannosaminuronic acid transferase, gene wecG (KPK_5384), UniProt B5XYX5, EC 2.4.1.180
  UDP-N-acetyl-alpha-D-mannosaminouronate + N-acetyl-alpha-D-glucosaminyl-di-trans,octa-cis-undecaprenyl diphosphate = beta-D-ManNAcA-(1->4)-alpha-D-GlcNAc-di-trans,octa-cis-undecaprenyl diphosphate + UDP + H(+) [RHEA:28366]
  Evidence for the pathway: by sequence model

Pathway: enterobacterial common antigen biosynthesis (bacterial outer membrane biogenesis) in Klebsiella variicola (strain 342) (Klebsiella pneumoniae).
